A compound

[Properties]
  Formula: C15H16F3N5O4S
  Exact mass: 419.0875
  Mol weight: 419.38

The compound described above: Prosulfuron
KEGG compound C10950

[Cross-references]
  CAS: 94125-34-5
  PubChem: 13133
  ChEBI: 8523
  NIKKAJI: J653.647F
